Organism: Saccharomyces cerevisiae S288C
Source: YeastPathways SGD 22.5

Reactions in order:
1. L-lysine + acetyl-CoA => H+ + N6-acetyl-L-lysine + coenzyme A (EC 2.3.1.306)
   no enzyme is linked to this step in the database
2. N6-acetyl-L-lysine + 2-oxoglutarate <=> L-glutamate + 2-keto-6-acetamidocaproate (EC 2.6.1)
   no enzyme is linked to this step in the database
3. H2O + 2-keto-6-acetamidocaproate + NAD+ => H+ + 5-acetamidovalerate + NADH + CO2 (EC 1.1.1)
   no enzyme is linked to this step in the database
4. 5-acetamidovalerate + H2O => 5-aminopentanoate + acetate (EC 3.5.1)
   no enzyme is linked to this step in the database
5. 5-aminopentanoate + 2-oxoglutarate <=> L-glutamate + glutarate semialdehyde (EC 2.6.1.48)
   no enzyme is linked to this step in the database
6. glutarate semialdehyde + H2O + NAD+ => glutarate + NADH + 2 H+ (EC 1.2.1.20)
   no enzyme is linked to this step in the database

Pathway name: L-lysine degradation III

Identifier: LYSDEGII-PWY
Pathway class: L-lysine Degradation
References: PMID 131119, 8257283
